Zeb1: innate immunity interactions
Curated in InnateDB. Organism: Mus musculus.

- Stat4 interacts with Zeb1 (transcriptional regulation; Zeb1 dna). chromatin immunoprecipitation array, CD4-positive helper T cell, PMID 19710469
- Zeb1 interacts with Il2 (transcriptional regulation; Il2 dna). chromatin immunoprecipitation assays, T cell, T-cell lymphoma cell, PMID 19181930
- Zeb1 physically interacts with Cdh1 (physical interaction; Cdh1 dna). chromatin immunoprecipitation assays, epithelial cell, mammary epithelium, PMID 15674322